Gramd3: innate immunity interactions
Curated in InnateDB. Organism: Mus musculus.

- Gramd3 interacts with Tal1 (physical association; Gramd3 dna). chromatin immunoprecipitation assay, hematopoietic progenitor cell, hematopoietic cell line, PMID 19346495